Desoxycorticosterone
Mus musculus, Comparative Toxicogenomics Database, MeSH D003900

Desoxycorticosterone results in increased expression of mRNA:
- Acta2 (PMID 17596522)

Desoxycorticosterone results in increased expression of protein:
- Acta2 (PMID 17596522)

Desoxycorticosterone results in decreased expression of mRNA:
- Cdh1 (PMID 17596522)

Desoxycorticosterone results in decreased expression of protein:
- Cdh1 (PMID 17596522)

Interactions in context:
- Rotenone inhibits the reaction [Desoxycorticosterone results in increased expression of ACTA2 protein] (PMID 17596522)
- AKR1C18 protein results in increased metabolism of Desoxycorticosterone (PMID 17122075)
- Rotenone inhibits the reaction [Desoxycorticosterone results in decreased expression of CDH1 protein] (PMID 17596522)
- PPARA protein affects the susceptibility to [Sodium Chloride, Dietary co-treated with Desoxycorticosterone] (PMID 16054168)

Effects on cell and tissue processes:
- Clofibrate inhibits the reaction [[Sodium Chloride, Dietary co-treated with Desoxycorticosterone] results in increased regulation of blood pressure], in Cardiovascular System (PMID 18596730)
- [Clofibrate inhibits the reaction [[Sodium Chloride, Dietary co-treated with Desoxycorticosterone] results in increased regulation of blood pressure]] which results in increased abundance of 20-hydroxy-5,8,11,14-eicosatetraenoic acid, in Cardiovascular System (PMID 18596730)
- PPARA mutant form inhibits the reaction [Clofibrate inhibits the reaction [[Sodium Chloride, Dietary co-treated with Desoxycorticosterone] results in increased regulation of blood pressure]], in Cardiovascular System (PMID 18596730)
- [Sodium Chloride, Dietary co-treated with Desoxycorticosterone] results in increased regulation of blood pressure, in Cardiovascular System (PMID 18596730)
- [Podophyllotoxin affects steroid metabolic process] which results in increased abundance of Desoxycorticosterone, in Heart (PMID 39706312)
